PaaR regulon
Croceibacter atlanticus HTCC2559, RegPrecise 3

Biological process: Phenylacetic acid degradation
Effector: Phenylacetyl-CoA
Regulator family: TetR
Regulator locus tag: CA2559_05345
Regulog: PaaR - Flavobacteria
Regulator type: Transcription factor
Regulation mode: repressor
Size: 9 genes in 2 operons
Method: comparative genomics reconstruction; positions are relative to the first gene's start codon

Regulated operons:
Operon paaE-paaA-paaB-CA2559_05325-paaC-paaD-paaG-paaH
  Site: CTAACTAACGTTTGTTAG at -65 (score 6.2)
  paaE (CA2559_05340): Probable phenylacetic acid degradation NADH oxidoreductase paaE (EC 1.-.-.
  paaA (CA2559_05335): Phenylacetate-CoA oxygenase, PaaA subunit
  paaB (CA2559_05330): Phenylacetate-CoA oxygenase, PaaB subunit
  CA2559_05325: hypothetical protein
  paaC (CA2559_05320): Phenylacetate-CoA oxygenase, PaaC subunit
  paaD (CA2559_05315): Phenylacetate-CoA oxygenase, PaaD subunit
  paaG (CA2559_05310): Enoyl-CoA hydratase (EC 4.2.1.17)
  paaH (CA2559_05300): 3-hydroxybutyryl-CoA dehydrogenase (EC 1.1.1.157)
Operon paaR
  Site: CTAACTAACAAGTGTTAG at -38 (score 6.3)
  paaR (CA2559_05345): Transcriptional regulator of phenylacetic acid degradation, TetR family
